ZNF80: innate immunity interactions
Curated in InnateDB. Organism: Homo sapiens.

RAD21 interacts with ZNF80 (physical association). two hybrid, PMID 22145905